# Galactose-6-phosphate isomerase subunit LacB (gene LACB, UniProt Q1JJZ6, HMDBP12425)

Organism: Streptococcus pyogenes MGAS9429
EC: 5.3.1.26
Domains: LacAB_rpiB (PF02502)

## Pathways
D-galactose 6-phosphate degradation; Galactose metabolism (map00052)

## Gene Ontology
Biological process: galactose catabolic process; lactose catabolic process via tagatose-6-phosphate
Molecular function: galactose-6-phosphate isomerase activity

## References
PMID 16636287